Reaction: PMF [side 1] + Phenylalanyl-Leucine [side 1] = PMF [side 2] + Phenylalanyl-Leucine [side 2]
Mass and charge balanced. Transport between compartments.
Compounds:
- PMF (MNXM01; mnx:PMF), H, charge 1, SMILES [H+]
- Phenylalanyl-Leucine (MNXM744834; biggM:pheleu), C15H22N2O3, charge 0, SMILES CC(C)C[C@H](NC(=O)[C@H](N)CC1=CC=CC=C1)C(=O)O

The same reaction in each source database:
- BiGG: H+ [cytosol] + Phenylalanyl-Leucine [cytosol] = H+ [extracellular] + Phenylalanyl-Leucine [extracellular]
- VMH: h [extracellular] + Phenylalanyl-Leucine [extracellular] => h [cytosol] + Phenylalanyl-Leucine [cytosol]

Names: Transport of PheLeu, Extracellular

Source identifiers: BiGG PHELEUt, VMH PHELEUt
MetaNetX MNXR160651
